Ortholog: polygalacturonan/rhamnogalacturonan transport system permease protein
KEGG ortholog K25675
Symbol: ytcP

Functional classification:
KEGG Orthology (KO) > Brite Hierarchies > Protein families: signaling and cellular processes > Transporters
Transporters > ABC transporters, prokaryotic type > Saccharide, polyol, and lipid transporters > Polygalacturonan/rhamnogalacturonan transporter

Genes in model organisms:
Bacillus subtilis subsp. subtilis 168: ytcP

Cross-references:
COG: COG0395
TC: 3.A.1.1

References:
Ferreira MJ et al. The MsmX ATPase plays a crucial role in pectin mobilization by Bacillus subtilis. PLoS One 12:e0189483 (2017) doi:10.1371/journal.pone.0189483
